Pathway figure: Regulatory mechanisms involved in vitamin D-induced autophagy
Paper: Vitamin D-Cathelicidin Axis: at the Crossroads between Protective Immunity and Pathological Inflammation during Infection. Chaeuk Chung, et al. Immune Netw. 2020 Apr;20(2):e12. PMC7192829, F2
Text mining of the figure suggests these Homo sapiens genes: VDR, TLR2, TLR1, TLR8, CA1, MTOR, TFEB

Caption: Regulatory mechanisms involved in vitamin D-induced autophagy. Vitamin D/VDR signaling activates autophagy through multiple pathways, including the triggering of intracellular calcium release/calcium-dependent kinases, the mTOR/AMPK pathway, ROS signaling, and cathelicidin. Cathelicidin, a key regulator of the vitamin D-autophagy pathway, is activated by functional VDR signaling downstream of TLR2/1, TLR8, CD40-CD40L, and cytokines, including IFN-γ and IL-12/IL-18. Mtb-derived PGE2 generation is known to inhibit LL-37 induction in human monocytes/macrophages.TFEB, transcription factor EB.
